Pathway figure: 14,15-Epoxyeicosatrienoic Acid Protect Against Glucose Deprivation and Reperfusion-Induced Cerebral Microvascular Endothelial Cells Injury by Modulating Mitochondrial Autophagy via SIRT1/FOXO3a Signaling Pathway and TSPO Protein
Paper: 14,15-Epoxyeicosatrienoic Acid Protect Against Glucose Deprivation and Reperfusion-Induced Cerebral Microvascular Endothelial Cells Injury by Modulating Mitochondrial Autophagy via SIRT1/FOXO3a Signaling Pathway and TSPO Protein. Youyang Qu, et al. Front Cell Neurosci. 2022;16:888836. PMC9086968, F6
Automatic matches of the figure's words to Homo sapiens gene names (unchecked): MDM2, SUV39H1, UBE3A, EP300, FOXO3, TSPO, PPARG, PPIF, CLOCK, CRY1, SMAD2, TP53, SIRT1, FOXO1, PPARGC1A, MYOD1
Automatic matches of the figure's words to Mus musculus gene names (unchecked): Mdm2, Suv39h1, Ube3a, Ep300, Foxo3, Tspo, Pparg, Ppif, Clock, Cry1, Smad2, Sirt1, Foxo1, Ppargc1a, Myod1

Caption: Identification of hub genes by STRING, MCODE and CytoHubba. (A) PPI network containing 22 nodes and 99 edges. Edge represented the interaction between two proteins. A degree was used to describe the importance of protein nodes. (B) The hub genes with a degree cut-off = 2, haircut on, node score cut-off = 0.2, k-core = 2, and max. depth = 100 were screened with MCODE. (C) The top 10 genes founded by CytoHubba. The darker the color of the node, the more critical the gene.
